Organism: Bacillus subtilis (strain 168)

Member: Dihydrofolate synthase/folylpolyglutamate synthase, gene folC (BSU28080), UniProt Q05865, EC 6.3.2.12, 6.3.2.17
  7,8-dihydropteroate + L-glutamate + ATP = 7,8-dihydrofolate + ADP + phosphate + H(+) [RHEA:23584]
  (6S)-5,6,7,8-tetrahydrofolyl-(gamma-L-Glu)(n) + L-glutamate + ATP = (6S)-5,6,7,8-tetrahydrofolyl-(gamma-L-Glu)(n+1) + ADP + phosphate + H(+) [RHEA:10580]
  Cofactors: Mg(2+)
  Function: Functions in two distinct reactions of the de novo folate biosynthetic pathway. Catalyzes the addition of a glutamate residue to dihydropteroate (7,8-dihydropteroate or H2Pte) to form dihydrofolate (7,8-dihydrofolate monoglutamate or H2Pte-Glu). Also catalyzes successive additions of L-glutamate to tetrahydrofolate, leading to folylpolyglutamate derivatives.
  Evidence for the pathway: by similarity

Pathway: tetrahydrofolylpolyglutamate biosynthesis (cofactor biosynthesis) in Bacillus subtilis (strain 168).
